Dimethylallyl diphosphate biosynthesis in Rhizobium rhizogenes (strain K84 / ATCC BAA-868) (Agrobacterium radiobacter)

Class: Isoprenoid biosynthesis

Sub-pathway: dimethylallyl diphosphate from (2E)-4-hydroxy-3-methylbutenyl diphosphate
Step 1 of 1: 4-hydroxy-3-methylbut-2-enyl diphosphate reductase, gene ispH (Arad_1244), UniProt B9JAQ2, EC 1.17.7.4
  isopentenyl diphosphate + 2 oxidized [2Fe-2S]-[ferredoxin] + H2O = (2E)-4-hydroxy-3-methylbut-2-enyl diphosphate + 2 reduced [2Fe-2S]-[ferredoxin] + 2 H(+) [RHEA:24488]
  dimethylallyl diphosphate + 2 oxidized [2Fe-2S]-[ferredoxin] + H2O = (2E)-4-hydroxy-3-methylbut-2-enyl diphosphate + 2 reduced [2Fe-2S]-[ferredoxin] + 2 H(+) [RHEA:24825]
  Cofactors: [4Fe-4S] cluster
  Evidence for the pathway: by sequence model
